Rv0232 regulon
Mycobacterium tuberculosis H37Rv, Abasy Atlas

Regulator gene: transcriptional regulator

Targets (2):
- Rv1573, phage protein: weak evidence
- Rv1572c: weak evidence
